Pathway figure: Simplified version of the mTOR signalling pathway
Paper: Dysfunction of the mTOR pathway is a risk factor for Alzheimer’s disease. Sharon C Yates, et al. Acta Neuropathol Commun. 2013;1:3-3. PMC3776211, Figure 1

Caption: A simplified version of the mTOR signalling pathway. MTORC1 receives and integrates the signals from various upstream pathways, including pathways triggered by nutrients, growth factors, hypoxia and insulin that promote cell growth, division and differentiation. Rapamycin is a powerful inhibitor of mTORC1 activity. Abbreviations: 4E-binding protein (4EBP1); eukaryotic translation initiation factor 4E (eIF4E); Receptor Tyrosine Kinase (RTK); Insulin receptor (INSR); Protein Kinase C (PKC); Extracellular Signal Regulated Kinase (ERK); (Ras); Protein kinase B (AKT).
